Dimethylphenylpiperazinium Iodide
Homo sapiens, Comparative Toxicogenomics Database, MeSH D004246

Dimethylphenylpiperazinium Iodide results in increased activity of protein:
- CHRNA7 (PMID 10082212)

Interactions in context:
- Dimethylphenylpiperazinium Iodide results in increased activity of [CHRNB4 protein binds to CHRNA2 protein] (PMID 9454827)
- Dimethylphenylpiperazinium Iodide results in increased activity of [CHRNB4 protein binds to CHRNA3 protein] (PMID 9454827)
- Dimethylphenylpiperazinium Iodide inhibits the reaction [epibatidine binds to [CHRNA4 protein binds to CHRNB2 protein]] (PMID 14645658)
- Dimethylphenylpiperazinium Iodide results in increased activity of [CHRNA4 protein binds to CHRNB2 protein] (PMID 14645658)
- Dimethylphenylpiperazinium Iodide results in increased activity of [CHRNB4 protein binds to CHRNA4 protein] (PMID 9454827)
- CHRNA7 protein mutant form results in increased susceptibility to Dimethylphenylpiperazinium Iodide (PMID 10082212)
- Dimethylphenylpiperazinium Iodide inhibits the reaction [Bungarotoxins binds to CHRNA7 protein] (PMID 10216184)

Effects on cell and tissue processes:
- [Dimethylphenylpiperazinium Iodide co-treated with Tretinoin] results in increased cell death, in Lung, Cell Line, Tumor (PMID 26498558)
